# enamelin
KEGG ortholog K23444
Symbol: ENAM

[Diseases]
  Amelogenesis imperfecta (H00615)

[Functional classification]
  KEGG Orthology (KO) > Not Included in Pathway or Brite > Unclassified: signaling and cellular processes > Structural proteins

[Genes in model organisms]
  Homo sapiens (human): ENAM
  Mus musculus (house mouse): Enam
  Rattus norvegicus (rat): Enam

[Cross-references]
  GO: 0030345

[References]
  Dong J et al. Enamelin maps to human chromosome 4q21 within the autosomal dominant amelogenesis imperfecta locus. Eur J Oral Sci 108:353-8 (2000) PMID:11037750
